Exchange and demand reactions in an unnamed organism
Subsystem of iRhto1108C (BioModels MODEL2408140001), a genome-scale metabolic model of an unnamed organism. It holds 190 reactions.

Boundary reactions, extracellular, leaves the system: (1->3)-beta-D-glucan; (R)-carnitine; (R)-lactate; (R)-mevalonate; (R)-pantothenate; (R,R)-2,3-butanediol; (S)-3-methyl-2-oxopentanoate; (S)-lactate; (S)-malate; 1-(sn-glycero-3-phospho)-1D-myo-inositol; 2'-deoxyadenosine; 2'-deoxyguanosine; 2'-deoxyinosine; 2'-deoxyuridine; 2-isopropylmalate; 2-methylbutanal; 2-methylbutanol; 2-methylbutyl acetate; 2-oxoglutarate; 2-phenylethanol; 3-methylbutanal; 4-aminobenzoate; 5-aminolevulinate; 5-formyltetrahydrofolic acid; 7,8-diaminononanoate; 8-amino-7-oxononanoate; 9H-xanthine; acetaldehyde; acetate; adenine; adenosine 3',5'-bismonophosphate; adenosine; allantoate; allantoin; trehalose; alpha-D-glucosamine 6-phosphate; bicarbonate; carbon dioxide; choline; citrate; cytidine; cytosine; D-arabinose; D-fructose; D-galactose; D-galacturonate; D-glucitol; D-mannose; D-ribose; D-xylose; decanoate; deoxycytidine; dTTP; episterol; ergosterol; ethanol; ethanolamine; ethyl acetate; fecosterol; FMN; folate; formate; fumarate; gamma-aminobutyrate; glutathione disulfide; glutathione; glycerol; L-glycine; glycolaldehyde; glyoxylate; guanine; guanosine; hexadecanal; hypoxanthine; indol-3-ylacetaldehyde; inosine; isoamyl acetate; isoamylol; isobutanol; isobutyl acetate; isobutyraldehyde; L-alanine; L-arabinitol; L-arabinose; L-arginine; L-asparagine; L-aspartate; L-cysteine; L-glucitol; L-glutamate; L-glutamine; L-histidine; L-homoserine; L-isoleucine; L-leucine; L-lysine; L-methionine; L-phenylalanine; L-proline; L-serine; L-sorbose; L-threonine; L-tryptophan; L-tyrosine; L-valine; lanosterol; laurate; maltose; myo-inositol; N,N'-diformyldityrosine; nicotinate; NMN; octanoate; ornithine; oxaloacetate; palmitate; palmitoleate; Pectin C6H7O6; phenethyl acetate; phenylacetaldehyde; putrescine; pyridoxine; pyruvate; riboflavin; S-adenosyl-L-methionine; S-methyl-L-methionine; sn-glycero-3-phosphocholine; spermidine; spermine; stearate; succinate; sucrose; sulphite; taurine; TDP; thiamine; TMP; thymidine; tryptophol; uracil; Urea CH4N2O; uridine; xanthosine; xylitol; zymosterol; butyrate; hexanoate; oleate; myristate; 14-demethyllanosterol.
Boundary reactions, extracellular, leaves the system: ergosta-5,7,22,24(28)-tetraen-3beta-ol; raffinose; melibiose; Fe3+; arachidate; NAD; NADP(+); pyridoxal 5'-phosphate; ubiquinol-9; Molybdate; D-Arabinitol; cellobiose; docosanoate; tetracosanoate; cerotic acid; propionate (n-C3:0).
Boundary reactions, extracellular, both ways: ammonium; D-glucose; iron; oxygen; phosphate; sodium; sulphate; H+; Potassium ion; H2O; Calcium ion; Cl-; Cobalt(II) ion; Copper(II) ion; Magnesium ion; Manganese(II) ion; Nickel(II) ion; Zinc(II) ion.
Boundary reactions, cytoplasm, enters the system: biotin.
Boundary reactions, cytoplasm, leaves the system: 5'-S-methyl-5'-thioadenosine; Triacylglycerol; beta-Carotene; glycolaldehyde.
Boundary reactions, extracellular, closed by default: formaldehyde.